Ortholog: aspartyl aminopeptidase
KEGG ortholog K01267
Symbol: DNPEP
EC: 3.4.11.21

Functional classification
KEGG Orthology (KO) > Brite Hierarchies > Protein families: metabolism > Peptidases and inhibitors
KEGG Orthology (KO) > Brite Hierarchies > Protein families: genetic information processing > Membrane trafficking
Enzymes > 3. Hydrolases > 3.4  Acting on peptide bonds (peptidases) > 3.4.11  Aminopeptidases > 3.4.11.21  aspartyl aminopeptidase
Peptidases and inhibitors > Metallo peptidases > Family M18
Membrane trafficking > Autophagy > Cytoplasm to vacuolar targeting (CVT) pathway > Selective cargos

Genes in model organisms
Homo sapiens (human): DNPEP
Mus musculus (house mouse): Dnpep
Caenorhabditis elegans (nematode): dnpp-1
Saccharomyces cerevisiae (budding yeast): APE4
Arabidopsis thaliana (thale cress): AT5G04710, AT5G60160
Rattus norvegicus (rat): Dnpep
Danio rerio (zebrafish): dnpep
Schizosaccharomyces pombe (fission yeast): ape4
Oryza sativa japonica (Japanese rice): 4324011, 4351851
Pseudomonas aeruginosa PAO1: PA3247

Cross-references
COG: COG1362

References
Yokoyama R et al. Identification of yeast aspartyl aminopeptidase gene by purifying and characterizing its product from yeast cells. FEBS J 273:192-8 (2006) PMID:16367759
Wilk S et al. Purification, characterization, and cloning of a cytosolic aspartyl aminopeptidase. J Biol Chem 273:15961-70 (1998) PMID:9632644
